DUSP13B (dual specificity phosphatase 13)
Signalling relations curated in SPIKE. Organism: Homo sapiens.

Interacts with: CCDC85B (Y2H) [PMID 16189514]